Organism: Salmonella typhi

Member: 8-amino-7-oxononanoate synthase, gene bioF (STY0828), UniProt Q8Z892, EC 2.3.1.47
  6-carboxyhexanoyl-[ACP] + L-alanine + H(+) = (8S)-8-amino-7-oxononanoate + holo-[ACP] + CO2 [RHEA:42288]
  Cofactors: pyridoxal 5'-phosphate
  Function: Catalyzes the decarboxylative condensation of pimeloyl-[acyl-carrier protein] and L-alanine to produce 8-amino-7-oxononanoate (AON), [acyl-carrier protein], and carbon dioxide.
  Evidence for the pathway: by sequence model
Member: Pimeloyl-[acyl-carrier protein] methyl ester esterase, gene bioH (STY4287), UniProt Q8Z221, EC 3.1.1.85
  6-carboxyhexanoyl-[ACP] methyl ester + H2O = 6-carboxyhexanoyl-[ACP] + methanol + H(+) [RHEA:42700]
  Location: Cytoplasm
  Function: The physiological role of BioH is to remove the methyl group introduced by BioC when the pimeloyl moiety is complete. It allows to synthesize pimeloyl-ACP via the fatty acid synthetic pathway through the hydrolysis of the ester bonds of pimeloyl-ACP esters.
  Evidence for the pathway: by sequence model

Sub-pathway: biotin from 7,8-diaminononanoate
Step 1 of 2: ATP-dependent dethiobiotin synthetase BioD 1, gene bioD1 (STY0830), UniProt Q8Z890, EC 6.3.3.3
  (7R,8S)-7,8-diammoniononanoate + CO2 + ATP = (4R,5S)-dethiobiotin + ADP + phosphate + 3 H(+) [RHEA:15805]
  Cofactors: Mg(2+)
  Location: Cytoplasm
  Function: Catalyzes a mechanistically unusual reaction, the ATP-dependent insertion of CO2 between the N7 and N8 nitrogen atoms of 7,8-diaminopelargonic acid (DAPA, also called 7,8-diammoniononanoate) to form a ureido ring.
  Evidence for the pathway: by sequence model
Step 1 of 2: ATP-dependent dethiobiotin synthetase BioD 2, gene bioD2 (STY1575), UniProt Q8Z6X9, EC 6.3.3.3
  (7R,8S)-7,8-diammoniononanoate + CO2 + ATP = (4R,5S)-dethiobiotin + ADP + phosphate + 3 H(+) [RHEA:15805]
  Cofactors: Mg(2+)
  Location: Cytoplasm
  Function: Catalyzes a mechanistically unusual reaction, the ATP-dependent insertion of CO2 between the N7 and N8 nitrogen atoms of 7,8-diaminopelargonic acid (DAPA, also called 7,8-diammoniononanoate) to form a ureido ring.
  Evidence for the pathway: by sequence model
Step 2 of 2: Biotin synthase, gene bioB (STY0827), UniProt Q8Z893, EC 2.8.1.6
  (4R,5S)-dethiobiotin + (sulfur carrier)-SH + 2 reduced [2Fe-2S]-[ferredoxin] + 2 S-adenosyl-L-methionine = (sulfur carrier)-H + biotin + 2 5'-deoxyadenosine + 2 L-methionine + 2 oxidized [2Fe-2S]-[ferredoxin] [RHEA:22060]
  Cofactors: [4Fe-4S] cluster, [2Fe-2S] cluster
  Evidence for the pathway: by sequence model

Pathway: biotin biosynthesis (cofactor biosynthesis) in Salmonella typhi.
